MNXR161057: Phospholipid: diacylglycerol acyltransferase (22:6(4Z,7Z,10Z,13Z,16Z,19Z)/20:5(5Z,8Z,11Z,14Z,17Z)/20:4(5Z,8Z,11Z,14Z))

Reaction: 1,2-Diacyl-sn-glycerol(22:6(4Z,7Z,10Z,13Z,16Z,19Z)/20:5(5Z,8Z,11Z,14Z,17Z)) + Phosphatidylcholine(18:1(9Z)/20:4(5Z,8Z,11Z,14Z)) = 1-18:1(9Z)-2-lysophosphatidylcholine + Triacylglycerol (22:6(4Z,7Z,10Z,13Z,16Z,19Z)/20:5(5Z,8Z,11Z,14Z,17Z)/20:4(5Z,8Z,11Z,14Z))
Not balanced or not checked.

The same reaction in each source database:
- BiGG PLDAGAT_DHA_EPA_ARA_PC_6_c (Phospholipid: diacylglycerol acyltransferase (22:6(4Z,7Z,10Z,13Z,16Z,19Z)/20:5(5Z,8Z,11Z,14Z,17Z)/20:4(5Z,8Z,11Z,14Z))): 1-18:1(9Z)-2-lysophosphatidylcholine + Triacylglycerol (22:6(4Z,7Z,10Z,13Z,16Z,19Z)/20:5(5Z,8Z,11Z,14Z,17Z)/20:4(5Z,8Z,11Z,14Z)) = 1,2-Diacyl-sn-glycerol(22:6(4Z,7Z,10Z,13Z,16Z,19Z)/20:5(5Z,8Z,11Z,14Z,17Z)) + Phosphatidylcholine(18:1(9Z)/20:4(5Z,8Z,11Z,14Z))
